Xanthophyll Cycle (SMP0012035, PW012896)

Organism: Arabidopsis thaliana
Category: Metabolite Pathway / Metabolic

Summary
Xanthophyll cycle is a pathway that transforms zeaxanthin to violaxanthin and antheraxanthin through enzymes. Xanthophyll cycle mainly takes place in diatoms and dinoflagellates of plants in high-light condition. Zeaxanthin is obatined from zeaxanthin biosynthesis that transforms lycopene to zeaxanthin (indirectly). Zeaxanthin is catalyzed into antheraxanthin and antheraxanthin catalyzed into violaxanthin both by the enzyme, zeaxanthin epoxidase with cofactor FAD. Violaxanthin deepoxidase/antheraxanthin deepoxidase can reverse the above reactions (i.e. violaxanthin to antheraxanthin and antheraxanthin to zeaxanthin).

Steps
1. Oxygen + 2 Hydrogen Ion + 2 reduced ferredoxin [iron-sulfur] cluster + Zeaxanthin => 2 oxidized ferredoxin [iron-sulfur] cluster + Water + antheraxanthin; catalyst: zeaxanthin epoxidase (ABA1); EC 1.14.15.n; in Chloroplast
2. Oxygen + 2 Hydrogen Ion + 2 reduced ferredoxin [iron-sulfur] cluster + antheraxanthin => 2 oxidized ferredoxin [iron-sulfur] cluster + Violaxanthin + Water; catalyst: zeaxanthin epoxidase (ABA1); in Chloroplast
3. Violaxanthin + Hydrogen Ion + Ascorbic acid => Water + antheraxanthin + Dehydroascorbic acid; catalyst: violaxanthin deepoxidase / antheraxanthin deepoxidase (NPQ1); EC 1.23.5.1; in Chloroplast
4. Hydrogen Ion + Ascorbic acid + antheraxanthin => Water + Zeaxanthin + Dehydroascorbic acid; catalyst: violaxanthin deepoxidase / antheraxanthin deepoxidase (NPQ1); EC 1.23.5.1; in Chloroplast

Linked pathways
Zeaxanthin Biosynthesis (SMP0012034) via Zeaxanthin

Proteins
violaxanthin deepoxidase / antheraxanthin deepoxidase (NPQ1, Q39249); zeaxanthin epoxidase (ABA1, Q9FGC7)

Metabolites
Ascorbic acid; Dehydroascorbic acid; Hydrogen Ion; Oxygen; Violaxanthin; Water; Zeaxanthin; antheraxanthin; oxidized ferredoxin [iron-sulfur] cluster; reduced ferredoxin [iron-sulfur] cluster

References
PMID 9668132, PMID 11779861, PMID 15983017, PMID 17996011, PMID 9624110, PMID 11130712, PMID 27862469